Nitrate reduction (assimilation) in Sulfurospirillum deleyianum

Class: Nitrogen metabolism

Member: Cytochrome c-552, gene nrfA, UniProt Q9Z4P4, EC 1.7.2.2
  6 Fe(III)-[cytochrome c] + NH4(+) + 2 H2O = 6 Fe(II)-[cytochrome c] + nitrite + 8 H(+) [RHEA:13089] PMID:7999130
  Cofactors: Ca(2+), heme c
  Location: Periplasm
  Evidence for the pathway: curator inference (PMID:7999130)
